Pathway: Secondary metabolite metabolism
Organism: Aspergillus versicolor

Class: Secondary metabolite metabolism

Member: FAD-dependent monooxygenase avaB, gene avaB, UniProt P9WEK3, EC 1.-.-.-
  Cofactors: FAD
  Location: Membrane; Single-pass membrane protein
  Function: Multifunctional FAD-dependent monooxygenase; part of the cluster that mediates the biosynthesis of a highly modified cyclo-arginine-tryptophan dipeptide (cRW) (PubMed:36702957). Within the pathway, avaB uses the avaA cyclo-arginine-tryptophan dipeptide (cRW) as substrate to generate the cyclo-Arg-formylkynurenine diketopiperazine (DKP). AvaB also catalyzes an additional N-oxidation of the avaC product which is followed by cyclization and dehydration (PubMed:36702957). The first step of the pathway is perfornmed by the arginine-containing cyclodipeptide synthase (RCPDS) avaA that acts as the scaffold-generating enzyme and is responsible for formation of the cyclo-Arg-Trp (cRW) diketopiperazine. AvaB then acts as a multifunctional flavoenzyme that is responsible for generating the cyclo-Arg-formylkynurenine DKP, which can be deformylated by avaC. AvaB then further catalyzes an additional N-oxidation followed by cyclization and dehydration. The next step is an N-acetylation of the guanidine group catalyzed by the arginine N-acetyltransferase avaD. The roles of the additional enzymes identified within the ava cluster still have to be determined (PubMed:36702957).
  Evidence for the pathway: experimental (PMID:36702957)
Member: Kynurenine formamidase avaC, gene avaC, UniProt P9WEK4, EC 3.5.1.9
  N-formyl-L-kynurenine + H2O => L-kynurenine + formate + H(+) [RHEA:13009] PMID:36702957
  Function: Kynurenine formamidase; part of the cluster that mediates the biosynthesis of a highly modified cyclo-arginine-tryptophan dipeptide (cRW) (PubMed:36702957). Within the pathway, avaC catalyzes the deformylation of the cyclo-Arg-formylkynurenine iketopiperazine (DKP), produced by the FAD-dependent monooxygenase avaB (PubMed:36702957). The first step of the pathway is perfornmed by the arginine-containing cyclodipeptide synthase (RCPDS) avaA that acts as the scaffold-generating enzyme and is responsible for formation of the cyclo-Arg-Trp (cRW) diketopiperazine. AvaB then acts as a multifunctional flavoenzyme that is responsible for generating the cyclo-Arg-formylkynurenine DKP, which can be deformylated by avaC. AvaB then further catalyzes an additional N-oxidation followed by cyclization and dehydration. The next step is an N-acetylation of the guanidine group catalyzed by the arginine N-acetyltransferase avaD. The roles of the additional enzymes identified within the ava cluster still have to be determined (PubMed:36702957).
  Evidence for the pathway: experimental (PMID:36702957)
Member: Arginine N-acetyltransferase avaD, gene avaD, UniProt P9WEK5, EC 2.3.1.-
  Function: Arginine N-acetyltransferase; part of the cluster that mediates the biosynthesis of a highly modified cyclo-arginine-tryptophan dipeptide (cRW) (PubMed:36702957). Within the pathway, avaD catalyzes the N-acetylation of the guanidine group (PubMed:36702957). The first step of the pathway is perfornmed by the arginine-containing cyclodipeptide synthase (RCPDS) avaA that acts as the scaffold-generating enzyme and is responsible for formation of the cyclo-Arg-Trp (cRW) diketopiperazine. AvaB then acts as a multifunctional flavoenzyme that is responsible for generating the cyclo-Arg-formylkynurenine DKP, which can be deformylated by avaC. AvaB then further catalyzes an additional N-oxidation followed by cyclization and dehydration. The next step is an N-acetylation of the guanidine group catalyzed by the arginine N-acetyltransferase avaD. The roles of the additional enzymes identified within the ava cluster still have to be determined (PubMed:36702957).
  Evidence for the pathway: experimental (PMID:36702957)
